Pathway: chorismate biosynthesis
Organism: Solanum tuberosum (Potato)

Class: Metabolic intermediate biosynthesis

Sub-pathway: chorismate from D-erythrose 4-phosphate and phosphoenolpyruvate
Step 1 of 7: Phospho-2-dehydro-3-deoxyheptonate aldolase 1, chloroplastic, gene SHKA, UniProt P21357, EC 2.5.1.54
  D-erythrose 4-phosphate + phosphoenolpyruvate + H2O = 7-phospho-2-dehydro-3-deoxy-D-arabino-heptonate + phosphate [RHEA:14717]
  Regulation: Activation by tryptophan (a hysteretic factor).
  Location: Plastid, chloroplast
Step 1 of 7: Phospho-2-dehydro-3-deoxyheptonate aldolase 2, chloroplastic, gene SHKB, UniProt P37822, EC 2.5.1.54
  D-erythrose 4-phosphate + phosphoenolpyruvate + H2O = 7-phospho-2-dehydro-3-deoxy-D-arabino-heptonate + phosphate [RHEA:14717]
  Location: Plastid, chloroplast
